5-Fluorocyclohexadiene-cis,cis-1,2-diol-1-carboxylate (cpd15183) in ModelSEED biochemistry

formula C7H6FO4, charge -1, mass 173.0; SMILES O=C([O-])[C@]1(O)C=C(F)C=C[C@H]1O; InChIKey SFLUOXSDNSKORB-VDTYLAMSSA-M

KEGG C16479

Formed in:
- NADH + O2 + H+ + 3-Fluorobenzoate => NAD + 5-Fluorocyclohexadiene-cis,cis-1,2-diol-1-carboxylate (rxn07897, EC 1.14.12.10)
Consumed in:
- NAD + 5-Fluorocyclohexadiene-cis,cis-1,2-diol-1-carboxylate <=> NADH + CO2 + 4-Fluorocatechol (rxn07900, EC 1.3.1.25)